Z-RNA
Type: stimulus
Organism: Homo sapiens
Identifier: SIGNOR-ST29

Targets:
Z-RNA (stimulus) up-regulates the activity of ZBP1 by binding. PMID 32200799